cyadox
Sus scrofa, Comparative Toxicogenomics Database, MeSH C020728

Effects on cell and tissue processes:
- cyadox results in decreased aldosterone biosynthetic process (PMID 26802905)
